ModelSEED biochemistry: compounds

a mycolipenoyl-CoA (cpd38193): formula C31H47N7O17P3RS, charge -4; SMILES *C[C@H](C)C[C@H](C)/C=C(\C)C(=O)SCCNC(=O)CCNC(=O)[C@H](O)C(C)(C)COP(=O)([O-])OP(=O)([O-])OC[C@H]1O[C@@H](n2cnc3c(N)ncnc32)[C@H](O)[C@@H]1OP(=O)([O-])[O-]; synonyms S-[2S,4S,6S]-2,4,6-trimethyl-3-ene-very-long-chain fatty acyl-CoA; ChEBI 142475; reaction: a mycolipenoyl-CoA + 2-O-(long-chain fatty acyl)-alpha,alpha-trehalose <=> CoA + 2-O-(long-chain fatty acyl)-3-O-mycolipenoyl-trehalose (rxn50816)
2-O-(long-chain fatty acyl)-3-O-mycolipenoyl-trehalose (cpd38194): formula C23H36O13R2, charge 0; SMILES *C[C@H](C)C[C@H](C)/C=C(\C)C(=O)O[C@H]1[C@H](O)[C@@H](CO)O[C@H](O[C@H]2O[C@H](CO)[C@@H](O)[C@H](O)[C@H]2O)[C@@H]1OC(*)=O; ChEBI 142476; reaction: a mycolipenoyl-CoA + 2-O-(long-chain fatty acyl)-alpha,alpha-trehalose <=> CoA + 2-O-(long-chain fatty acyl)-3-O-mycolipenoyl-trehalose (rxn50816)
a 3'-hydro-2'-hydroxy-beta-oxodihydrochalcone (cpd38196): formula C15H3O3R9, charge 0; SMILES *c1cc(O)c(C(=O)C(*)C(=O)c2c(*)c(*)c(*)c(*)c2*)c(*)c1*; ChEBI 142482; reaction: UDP-glucose + a 3'-hydro-2'-hydroxy-beta-oxodihydrochalcone <=> UDP + H+ + a 3'-(beta-D-glucopyranosyl)-2'-hydroxy-beta-oxodihydrochalcone (rxn53163)
a 3'-(beta-D-glucopyranosyl)-2'-hydroxy-beta-oxodihydrochalcone (cpd38197): formula C21H13O8R9, charge 0; SMILES *c1c(*)c(*)c(C(=O)C(*)C(=O)c2c(*)c(*)c(*)c([C@@H]3O[C@H](CO)[C@@H](O)[C@H](O)[C@H]3O)c2O)c(*)c1*; ChEBI 142483; reaction: UDP-glucose + a 3'-hydro-2'-hydroxy-beta-oxodihydrochalcone <=> UDP + H+ + a 3'-(beta-D-glucopyranosyl)-2'-hydroxy-beta-oxodihydrochalcone (rxn53163)
1-eicosanoylglycerol (cpd38200): formula C23H46O4, charge 0; SMILES CCCCCCCCCCCCCCCCCCCC(=O)OCC(O)CO; InChIKey UMEKPPOFCOUEDT-UHFFFAOYSA-N; synonyms 1-acylglycerol 20:0; 1-arachidoylglycerol; 2,3-dihydroxypropyl eicosanoate; 2,3-dihydroxypropyl icosanoate; 3-eicosanoyloxy-propane-1,2-diol; 3-icosanoyloxy-propane-1,2-diol; eicosanoic acid 2,3-dihydroxypropyl ester; glyceryl 1-monoarachidate; ChEBI 142495; reaction: H2O + 1-eicosanoylglycerol => H+ + Glycerol + Arachidic acid (rxn52399)
1-(11Z-eicosenoyl)-glycerol (cpd38201): formula C23H44O4, charge 0; SMILES CCCCCCCC/C=C\CCCCCCCCCC(=O)OCC(O)CO; InChIKey HPTOSMWVVSKAGZ-KTKRTIGZSA-N; synonyms 1-(11Z-icosenoyl)-glycerol; 1-acylglycerol 20:1(11Z); 1-gondoylglycerol; 2,3-dihydroxypropyl (11Z)-icos-11-enoate; ChEBI 142496; reaction: H2O + 1-(11Z-eicosenoyl)-glycerol => H+ + Glycerol + Icosenoic acid (rxn54402)
1-docosanoylglycerol (cpd38202): formula C25H50O4, charge 0; SMILES CCCCCCCCCCCCCCCCCCCCCC(=O)OCC(O)CO; InChIKey OKMWKBLSFKFYGZ-UHFFFAOYSA-N; synonyms 1-O-docosanoylglycerol; 1-acylglycerol 22:0; 2,3-dihydroxypropyl docosanoate; docosanoic acid 2',3'-dihydroxypropyl ester; glycerol behenate; glycerol-behenic acid monoester; ChEBI 142497; reaction: H2O + 1-docosanoylglycerol => H+ + Glycerol + Docosanoate (rxn54403)
1-(13Z-docosenoyl)-glycerol (cpd38203): formula C25H48O4, charge 0; SMILES CCCCCCCC/C=C\CCCCCCCCCCCC(=O)OCC(O)CO; InChIKey ZXNAIPHYBVMMPY-KTKRTIGZSA-N; synonyms 1-acylglycerol 22:1(13Z); 1-monoerucin; 2,3-dihydroxypropyl (13Z)-docos-13-enoate; monoerucin; ChEBI 142498; reaction: H2O + 1-(13Z-docosenoyl)-glycerol => H+ + Glycerol + Erucic acid (rxn54404)
1-(7Z,10Z,13Z,16Z-docosatetraenoyl)-glycerol (cpd38204): formula C25H42O4, charge 0; SMILES CCCCC/C=C\C/C=C\C/C=C\C/C=C\CCCCCC(=O)OCC(O)CO; InChIKey UDZUDFKFJCAENZ-DOFZRALJSA-N; synonyms 1-(all-cis-docosa-7,10,13,16-tetraenoyl)-glycerol; 1-acylglycerol(7Z,10Z,13Z,16Z); 2,3-dihydroxypropyl (7Z,10Z,13Z,16Z)-docosa-7,10,13,16-tetraenoate; ChEBI 142499; reaction: H2O + 1-(7Z,10Z,13Z,16Z-docosatetraenoyl)-glycerol => H+ + Glycerol + Adrenic acid (rxn54405)
1-(4Z,7Z,10Z,13Z,16Z,19Z-docosahexaenoyl)-glycerol (cpd38205): formula C25H38O4, charge 0; SMILES CC/C=C\C/C=C\C/C=C\C/C=C\C/C=C\C/C=C\CCC(=O)OCC(O)CO; InChIKey JWPHORDRFVRZPP-KUBAVDMBSA-N; synonyms 1-acylglycerol 22:6n3; 1-docosahexaenoylglycerol; 2,3-dihydroxypropyl (4Z,7Z,10Z,13Z,16Z,19Z)-docosa-4,7,10,13,16,19-hexaenoate; ChEBI 142500; reaction: H2O + 1-(4Z,7Z,10Z,13Z,16Z,19Z-docosahexaenoyl)-glycerol => H+ + Glycerol + Docosahexaenoic acid (rxn54406)
a 4,5-didehydrojasmonate (cpd38206): formula C12H15O3, charge -1; SMILES CC/C=C\CC1=C(CC(=O)[O-])CCC1=O; InChIKey QAAHGFINENUHAR-ARJAWSKDSA-M; ChEBI 142502; reaction: NADP + Jasmonic-Acids => NADPH + H+ + a 4,5-didehydrojasmonate (rxn54401)
1-tetracosanoylglycerol (cpd38207): formula C27H54O4, charge 0; SMILES CCCCCCCCCCCCCCCCCCCCCCCC(=O)OCC(O)CO; InChIKey KIWLCEXSSGNBJU-UHFFFAOYSA-N; synonyms 1-O-(tetracosanoyl)glycerol; 1-acylglycerol 24:0; 1-lignoceroylglycerol; 2,3-dihydroxypropyl tetracosanoate; glyceryl-1-tetracosanoate; ChEBI 142505; reaction: H2O + 1-tetracosanoylglycerol => H+ + Glycerol + tetracosanoate (rxn54407)
1-(15Z-tetracosenoyl)-glycerol (cpd38208): formula C27H52O4, charge 0; SMILES CCCCCCCC/C=C\CCCCCCCCCCCCCC(=O)OCC(O)CO; InChIKey NVQGQHXFWUBOAU-KTKRTIGZSA-N; synonyms 1-acylglycerol 24:1(15Z); 2,3-dihydroxypropyl (15Z)-tetracos-15-enoate; Delta(15)-cis-mononervonin; mononervonin (15c); ChEBI 142506; reaction: H2O + 1-(15Z-tetracosenoyl)-glycerol => H+ + Glycerol + Nervonic acid (rxn54408)
N(6)-(ADP-D-ribosyl)-L-lysine residue (cpd38209): formula C21H33N7O14P2R2, charge 0; SMILES *[NH2+][C@@H](CCCC[NH2+]C1O[C@H](COP(=O)([O-])OP(=O)([O-])OC[C@H]2O[C@@H](n3cnc4c(N)ncnc43)[C@H](O)[C@@H]2O)[C@@H](O)[C@H]1O)C(*)=O; ChEBI 142515
3-O-adenylyl-L-serine residue (cpd38210): formula C13H17N6O8PR2, charge 0; SMILES *[NH2+][C@@H](COP(=O)([O-])OC[C@H]1O[C@@H](n2cnc3c(N)ncnc32)[C@H](O)[C@@H]1O)C(*)=O; synonyms a [protein] serine adenylate; a [protein]-O-(5'-adenylyl)-L-serine; a [protein]-L-serine adenylate; an O-(5'-adenylyl)-L-seryl-[protein]; MetaCyc Protein-serine-adenylate; ChEBI 142516; reaction: ATP + Protein-L-serines <=> PPi + 3-O-adenylyl-L-serine residue (rxn57790)
7-epi-ent-eudesmane-5,11-diol (cpd38213): formula C15H28O2, charge 0; SMILES C[C@H]1CCC[C@@]2(C)CC[C@@H](C(C)(C)O)C[C@]12O; InChIKey DUMZYTYPNQNWMU-NEBZKDRISA-N; synonyms (3R,4aS,5S,8aS)-3-(2-hydroxypropan-2-yl)-5,8a-dimethyloctahydronaphthalen-4a(2H)-ol; (4S,4aS,6R,8aS)-6-(2-hydroxypropan-2-yl)-4,8a-dimethyldecahydronaphthalen-4a-ol; (4beta,5beta,7beta,10alpha)-5,11-eudesmanediol; eudesmane-2,11-diol; MetaCyc CPD-21651; ChEBI 142536; reaction: 2 H2O + Farnesyldiphosphate => PPi + 7-epi-ent-eudesmane-5,11-diol (rxn54420)
(-)-5-epi-eremophilene (cpd38214): formula C15H24, charge 0; SMILES C=C(C)[C@@H]1CCC2=CCC[C@H](C)[C@]2(C)C1; InChIKey QEBNYNLSCGVZOH-GUTXKFCHSA-N; synonyms (-)-5-epieremophilene; MetaCyc CPD-21656; ChEBI 142537; reaction: Farnesyldiphosphate => PPi + (-)-5-epi-eremophilene (rxn54421)
5-O-(ADP-D-ribosyl)-L-glutamate residue (cpd38215): formula C20H27N6O16P2R2, charge -1; SMILES *[NH2+][C@@H](CCC(=O)OC1O[C@H](COP(=O)([O-])OP(=O)([O-])OC[C@H]2O[C@@H](n3cnc4c(N)ncnc43)[C@H](O)[C@@H]2O)[C@@H](O)[C@H]1O)C(*)=O; ChEBI 142540
hydropyrene (cpd38216): formula C20H32, charge 0; SMILES C=C1C[C@@]2(C)CCC[C@@]3(C)CC[C@@H]4[C@H]([C@@H]32)[C@H]1CC[C@H]4C; InChIKey SRSMHCPRTXUJJM-KAHIACEGSA-N; ChEBI 142541; reaction: Geranylgeranyl diphosphate <=> PPi + hydropyrene (rxn54629)
hydropyrenol (cpd38217): formula C20H34O, charge 0; SMILES C[C@@H]1CC[C@@H]2[C@@H]3[C@H]1CC[C@]1(C)CCC[C@](C)(C[C@]2(C)O)[C@@H]31; InChIKey QMUQTWJCAUSPCE-LZAHKMPMSA-N; synonyms (1R,3aR,4S,5aR,8aS,10aS,10bR,10cS)-1,4,5a,8a-tetramethylhexadecahydropyren-4-ol; ChEBI 142542; reaction: H2O + Geranylgeranyl diphosphate <=> PPi + hydropyrenol (rxn54631)
isoelisabethatriene (cpd38218): formula C20H32, charge 0; SMILES CC(C)=CCC[C@@H](C)[C@@H]1CC[C@@H](C)C2=C1C=C(C)CC2; InChIKey UICVRWIQUTTXLD-LMMKCTJWSA-N; synonyms (1S,4R)-4,7-dimethyl-1-[(2R)-6-methylhept-5-en-2-yl]-1,2,3,4,5,6-hexahydronaphthalene; MetaCyc CPD-21660; ChEBI 142543; reaction: Geranylgeranyl diphosphate => PPi + isoelisabethatriene (rxn54632)
N(4)-(ADP-D-ribosyl)-L-asparagine residue (cpd38219): formula C19H26N7O15P2R2, charge -1; SMILES *[NH2+][C@@H](CC(=O)NC1O[C@H](COP(=O)([O-])OP(=O)([O-])OC[C@H]2O[C@@H](n3cnc4c(N)ncnc43)[C@H](O)[C@@H]2O)[C@@H](O)[C@H]1O)C(*)=O; ChEBI 142555
O-(ADP-D-ribosyl)-L-serine residue (cpd38220): formula C18H25N6O15P2R2, charge -1; SMILES *[NH2+][C@@H](COC1O[C@H](COP(=O)([O-])OP(=O)([O-])OC[C@H]2O[C@@H](n3cnc4c(N)ncnc43)[C@H](O)[C@@H]2O)[C@@H](O)[C@H]1O)C(*)=O; ChEBI 142556
O-(ADP-D-ribosyl)-L-tyrosine residue (cpd38221): formula C24H29N6O15P2R2, charge -1; SMILES *[NH2+][C@@H](Cc1ccc(OC2O[C@H](COP(=O)([O-])OP(=O)([O-])OC[C@H]3O[C@@H](n4cnc5c(N)ncnc54)[C@H](O)[C@@H]3O)[C@@H](O)[C@H]2O)cc1)C(*)=O; ChEBI 142557
C-terminal O-(ADP-D-ribosyl)-glycine residue (cpd38222): formula C17H24N6O15P2R, charge -1; SMILES *[NH2+]CC(=O)OC1O[C@H](COP(=O)([O-])OP(=O)([O-])OC[C@H]2O[C@@H](n3cnc4c(N)ncnc43)[C@H](O)[C@@H]2O)[C@@H](O)[C@H]1O; ChEBI 142558
2-oxododecanoate (cpd38225): formula C12H21O3, charge -1; SMILES CCCCCCCCCCC(=O)C(=O)[O-]; InChIKey MIMUDKBBERJQHQ-UHFFFAOYSA-M; synonyms 2-ketododecanoate; 2-oxolaurate; alpha-keto-dodecanoate; alpha-keto-laurate; ChEBI 142579; reaction: O2 + 2-hydroxydodecanoate => H2O2 + 2-oxododecanoate (rxn56701)
(Z)-non-6-enal (cpd38227): formula C9H16O, charge 0; SMILES CC/C=C\CCCCC=O; InChIKey RTNPCOBSXBGDMO-ARJAWSKDSA-N; synonyms (6Z)-6-nonenal; (6Z)-non-6-enal; (Z)-6-nonenal; (cis)-6-nonenal; (cis)-non-6-enal; ChEBI 142591; reaction: NADP + (Z)-non-6-en-1-ol <=> NADPH + H+ + (Z)-non-6-enal (rxn54447)
N-terminal glycyl-L-lysyl-L-glutamate residue (cpd38228): formula C13H24N4O5R, charge 1; SMILES *C(=O)[C@H](CCC(=O)[O-])NC(=O)[C@H](CCCC[NH3+])NC(=O)C[NH3+]; synonyms N-terminal GKE residue; ChEBI 142597
N-terminal N-methyl-glycyl-L-lysyl-L-glutamate residue (cpd38229): formula C14H26N4O5R, charge 1; SMILES *C(=O)[C@H](CCC(=O)[O-])NC(=O)[C@H](CCCC[NH3+])NC(=O)C[NH2+]C; synonyms N-terminal N-methylglycyl-L-lysyl-L-glutamate residue; ChEBI 142598
N-terminal N,N-dimethyl-glycyl-L-lysyl-L-glutamate residue (cpd38230): formula C15H28N4O5R, charge 1; SMILES *C(=O)[C@H](CCC(=O)[O-])NC(=O)[C@H](CCCC[NH3+])NC(=O)C[NH+](C)C; synonyms N-terminal N,N-dimethylglycyl-L-lysyl-L-glutamate residue; ChEBI 142599
N-terminal N,N,N-trimethyl-glycyl-L-lysyl-L-glutamate residue (cpd38231): formula C16H30N4O5R, charge 1; SMILES *C(=O)[C@H](CCC(=O)[O-])NC(=O)[C@H](CCCC[NH3+])NC(=O)C[N+](C)(C)C; synonyms N-terminal N,N,N-trimethylglycyl-L-lysyl-L-glutamate residue; ChEBI 142600
(Z)-non-6-en-1-ol (cpd38232): formula C9H18O, charge 0; SMILES CC/C=C\CCCCCO; InChIKey XJHRZBIBSSVCEL-ARJAWSKDSA-N; synonyms (6Z)-6-nonen-1-ol; (6Z)-non-6-en-1-ol; (6Z)-nonen-1-ol; (Z)-6-nonen-1-ol; (Z)-6-nonenol; (Z)-non-6-enol; cis-6-nonen-1-ol; cis-6-nonenol; ChEBI 142603; reaction: NADP + (Z)-non-6-en-1-ol <=> NADPH + H+ + (Z)-non-6-enal (rxn54447)
(E)-non-2-en-1-ol (cpd38233): formula C9H18O, charge 0; SMILES CCCCCC/C=C/CO; InChIKey NSSALFVIQPAIQK-BQYQJAHWSA-N; synonyms (2E)-2-nonen-1-ol; (2E)-non-2-en-1-ol; (2E)-nonen-1-ol; (E)-2-nonen-1-ol; (E)-2-nonenol; (E)-non-2-enol; trans-2-nonen-1-ol; trans-2-nonenol; ChEBI 142604; reaction: NADP + (E)-non-2-en-1-ol <=> NADPH + H+ + (E)-2-nonen-1-al (rxn54448)
beta-D-glucosyl-(1->3)-O-lithocholate (cpd38235): formula C30H49O8, charge -1; SMILES C[C@H](CCC(=O)[O-])[C@H]1CC[C@H]2[C@@H]3CC[C@@H]4C[C@H](O[C@@H]5O[C@H](CO)[C@@H](O)[C@H](O)[C@H]5O)CC[C@]4(C)[C@H]3CC[C@]12C; InChIKey OAKSTNPCHNFJFI-IPFQDVGCSA-M; synonyms 3alpha,5beta-cholan-24-oate 3-O-(beta-D-glucoside)(1-); 3beta-D-glucosido-lithocholate(1-); LCA 3-glucoside(1-); ChEBI 142611; reaction: H2O + beta-D-glucosyl-(1->3)-O-lithocholate => D-Glucose + Lithocholate (rxn54450)